Organism: Clostridium tetani E88
Source: RegPrecise 3
Regulator type: RNA regulatory element
Size: 2 genes in 2 operons
Method: comparative genomics reconstruction; positions are relative to the first gene's start codon

Regulated operons:
- ileS. Element: TAAATGCTATGAAAA... at -290 (score 106.3). Genes: ileS (CTC00261): Isoleucyl-tRNA synthetase (EC 6.1.1.5).
- brnQ. Element: AACAAATTCTGTGAA... at -391 (score 112.3). Genes: brnQ (CTC01868): Branched-chain amino acid transport system carrier protein.

Regulon: T-box(Ile) regulon
Biological process: Amino acid metabolism
Effector: Ile-tRNA
Regulator family: RF00230
Regulog: T-box(Ile) - Clostridiaceae
